anethole
Homo sapiens, Comparative Toxicogenomics Database, MeSH C006578

Anethole results in decreased phosphorylation of protein:
- AKT1, MAPK1, MAPK3 (PMID 21212515)

Anethole results in decreased activity of protein:
- MMP2, MMP9 (PMID 21212515)
- IKBKB (PMID 10871845)

Anethole results in decreased expression of mRNA:
- MMP2, MMP9, PLAU (PMID 21212515)

Anethole metabolite binds to protein:
- ESR1 (PMID 12818366)

Anethole results in decreased degradation of protein:
- NFKBIA (PMID 21212515)

Anethole results in increased expression of mRNA:
- TIMP1 (PMID 21212515)

Interactions in context:
- anethole inhibits the reaction [Tetrachlorodibenzodioxin results in increased activity of AHR protein] (PMID 29191726)
- anethole inhibits the reaction [Tetrachlorodibenzodioxin results in increased expression of CYP1A1 mRNA] (PMID 29191726)
- anethole metabolite inhibits the reaction [Estradiol binds to ESR1 protein] (PMID 12818366)
- anethole inhibits the reaction [TNF protein results in increased activity of MAP2K1 protein] (PMID 10871845)
- anethole inhibits the reaction [TNF protein results in increased activity of MAPK8 protein] (PMID 10871845)
- anethole inhibits the reaction [Ceramides results in increased activity of [NFKB1 protein binds to RELA protein]] (PMID 10871845)
- anethole inhibits the reaction [Hydrogen Peroxide results in increased activity of [NFKB1 protein binds to RELA protein]] (PMID 10871845)
- anethole inhibits the reaction [Lipopolysaccharides results in increased activity of [NFKB1 protein binds to RELA protein]] (PMID 10871845)
- anethole inhibits the reaction [Okadaic Acid results in increased activity of [NFKB1 protein binds to RELA protein]] (PMID 10871845)
- anethole inhibits the reaction [TNF protein results in increased activity of [NFKB1 protein binds to RELA protein]] (PMID 10871845)
- anethole inhibits the reaction [TNF protein results in increased degradation of NFKBIA protein] (PMID 10871845)
- anethole inhibits the reaction [TNF protein results in increased phosphorylation of NFKBIA protein] (PMID 10871845)
- anethole inhibits the reaction [TNF protein results in increased cleavage of PARP1 protein] (PMID 10871845)

Effects on cell and tissue processes:
- anethole promotes the reaction [Paclitaxel results in increased negative regulation of cellular metabolic process], in Mammary Glands, Human, Cell Line, Tumor (PMID 34000264)
- anethole results in increased negative regulation of cellular metabolic process, in Mammary Glands, Human, Cell Line, Tumor (PMID 34000264)
